Organism: Cenarchaeum symbiosum (strain A)

Sub-pathway: L-seryl-tRNA(Sec) from L-serine and tRNA(Sec)
Step 1 of 1: Serine--tRNA ligase, gene serS (CENSYa_0100), UniProt A0RTS8, EC 6.1.1.11
  tRNA(Ser) + L-serine + ATP = L-seryl-tRNA(Ser) + AMP + diphosphate + H(+) [RHEA:12292]
  tRNA(Sec) + L-serine + ATP = L-seryl-tRNA(Sec) + AMP + diphosphate + H(+) [RHEA:42580]
  Location: Cytoplasm
  Function: Catalyzes the attachment of serine to tRNA(Ser). Is also able to aminoacylate tRNA(Sec) with serine, to form the misacylated tRNA L-seryl-tRNA(Sec), which will be further converted into selenocysteinyl-tRNA(Sec).
  Evidence for the pathway: by sequence model

Pathway: selenocysteinyl-tRNA(Sec) biosynthesis (aminoacyl-trna biosynthesis) in Cenarchaeum symbiosum (strain A).
